A lipid-related gene of Macaca mulatta (LIPID MAPS Proteome Database).

This is ST3GAL3, ST3 beta-galactoside alpha-2,3-sialyltransferase 3 (Macaca mulatta).